Operon: bsrH->ratA operon
Species: Bacillus subtilis 168
Database: SubtiWiki

Genes in order:
1. bsrH (BSU_26055): independent transcript
2. ratA (BSU_misc_RNA_81): antitoxin RNA

Antisense rna: as-bsrH
